MNXR121271: reaction in the MetaNetX namespace

Reaction: an [RNA]-3'-hydroxyl (MNXM164528) + a 5'-(5'-diphosphoadenosine)-(ribonucleoside)-[RNA] (MNXM726500) = AMP (MNXM728294) + RNA (MNXM90337)
Not balanced or not checked.
Compounds:
- an [RNA]-3'-hydroxyl (MNXM164528; metacycM:3Prime-OH-Terminated-RNAs), C5H8O7P*2, charge -1, SMILES [*]OP(=O)([O-])OC[C@H]1O[C@@H]([*])[C@H](O)[C@@H]1O
- a 5'-(5'-diphosphoadenosine)-(ribonucleoside)-[RNA] (MNXM726500; metacycM:A-5-prime-PP-5-prime-RNA), C15H19N5O16P3*2, charge -3, SMILES [*]OP(=O)([O-])O[C@H]1[C@@H](O)[C@H]([*])O[C@@H]1COP(=O)([O-])OP(=O)([O-])OC[C@H]1O[C@@H](N2C=NC3=C(N)N=CN=C32)[C@H](O)[C@@H]1O
- AMP (MNXM728294; chebi:456215), C10H12N5O7P, charge -2, SMILES NC1=NC=NC2=C1N=CN2[C@@H]1O[C@H](COP(=O)([O-])[O-])[C@@H](O)[C@H]1O
- RNA (MNXM90337; keggC:C00046), C15H26O19P3*3, charge 0, SMILES [*][C@@H]1O[C@H](COP(=O)(O)O[C@H]2[C@@H](O)[C@H]([*])O[C@@H]2COP(=O)(O)O[C@H]2[C@@H](O)[C@H]([*])O[C@@H]2COP(=O)(O)O)[C@@H](O)[C@H]1O

The same reaction in each source database:
- MetaCyc RXN-17927: an [RNA]-3'-hydroxyl + a 5'-(5'-diphosphoadenosine)-(ribonucleoside)-[RNA] => a ribonucleic acid + AMP + H+
